Homocitrate synthase, mitochondrial (LYS21, YDL131W, UniProt Q12122)

Organism: Saccharomyces cerevisiae S288C
EC: 2.3.3.14
Location: Mitochondrion (Potential)
General function: Involved in transferase activity, transferring acyl groups, acyl groups converted into alkyl on transfer
Specific function: Acetyl-CoA + H(2)O + 2-oxoglutarate = (R)-2- hydroxybutane-1,2,4-tricarboxylate + CoA

Reactions
Oxoglutaric acid + Acetyl-CoA + water => Coenzyme A + (2R)-Homocitric acid + hydron
Acetyl-CoA + water <=> (2R)-Homocitric acid + Coenzyme A
Oxoglutaric acid + Acetyl-CoA + water => Tetradecanoyl-CoA + hydron + Coenzyme A

Pathways
Pyruvate metabolism (PW002447); lysine metabolism (PW002420); Lysine biosynthesis (ec00300); Pyruvate metabolism (ec00620)

Metabolites
Coenzyme A; (2R)-Homocitric acid; Oxoglutaric acid; Acetyl-CoA; hydron; water

Gene Ontology
Function: transferase activity, transferring acyl groups; transferase activity, transferring acyl groups, acyl groups converted into alkyl on transfer; catalytic activity; transferase activity
Process: cellular metabolic process; organic acid metabolic process; oxoacid metabolic process; carboxylic acid metabolic process; metabolic process

References
PMID 8972577, PMID 9169867, PMID 14562106, PMID 17287358, PMID 17563356, PMID 18407956